Pathway figure: The tail that wags the dog
Paper: The tail that wags the dog. Marietta YWT Lee, et al. Cell Cycle. 2014 Jan 1;13(1):23-31. PMC3925730, F3

Caption: Figure 3. Okazaki fragment processing by Pol δ4 and Pol δ3. This diagram summarizes the reactions of Pol δ4 and Pol δ3 with Fen1 in the reconstituted system for Okazaki fragment processing. Panel I (blue) shows the operation of the short flap pathway. In reaction “1”, Pol δ extends the primer until it meets a 5′ downstream primer. Pol δ4 performs limited strand displacement to create short flaps of 1–10 nts (“2”) that are cleaved by Fen1 (“3”). This process is iterated to leave a nick that is sealed by DNA ligase. Panel II illustrates the operation of the nick translation pathway. In reaction “1”, Pol δ3 extends the primer until it meets a 5′ downstream primer. Pol δ inserts just 1 or 2 nts (“3”) that represent insertions due to the fraying/dissociation of the 5′ end of the blocking oligonucleotide (strand opening). Pol δ3 does not perform significant strand displacement. The cleavage of the short flap leads to the formation of mainly 1 nt products. Multiple iterations of reactions “2” and “3” lead to the stepwise movement of the nick 1 nt at a time, viz., a nick translation reaction.
